stearate biosynthesis III (fungi)

Organism: Saccharomyces cerevisiae S288C
Source: YeastPathways SGD 22.5

Identifier: PWY3O-355
Synonyms: fatty acid biosynthesis; stearic acid biosynthesis; octadecanoate biosynthesis; saturated fatty acid biosynthesis
Pathway class: Stearate Biosynthesis
Part of: superpathway of fatty acid biosynthesis, saturated; superpathway of fatty acid biosynthesis, saturated and unsaturated
Linked pathways: stearoyl-CoA -> oleate biosynthesis; a palmitoyl-[acp] -> palmitate biosynthesis; a myristoyl-[acp] -> myristate biosynthesis
Evidence: experimental
References: PMID 65153

Summary:
Fatty acids are essential to all organisms except for archaea; they are major constituents of cellular membranes, and are used for energy storage and for posttranslational protein modifications. Most organisms are capable of synthesizing long chain (C12:0-C16:0) saturated fatty acids de novo. Although the initiation and termination reactions may vary, the cyclic series of chain-lengthening reactions are essentially the same across all organisms. The fatty acid chain, which starts as a 2-carbon chain from acetyl-CoA, is extended two carbons at a time by the addition of an acetyl group from malonyl-CoA. When the final length of the fatty acid is achieved, fatty acid synthesis is terminated. Each cycle of chain elongation involves 5 reactions with the following enzymatic activities: malonyl transferase (EC: 2.3.1.39), ketoacyl synthase (EC: 2.3.1.41), ketoacyl reductase (EC: 1.1.1.100), 3-hydroxyacyl dehydratase (EC: 4.2.1.58, 4.2.1.59, and 4.2.1.61), and enoyl-acyl reductase (EC: 1.3.1.10). In yeast, fatty acid biosynthesis is terminated with the release of fatty acyl-CoAs from fatty acid synthase (FAS), the enzyme complex that carries out de novo fatty acid biosynthesis. Palmitoyl- (C16) and stearoyl-CoA (C18) are the main products in yeast, while myristoyl-CoA (C14) is only produced in small amounts. To synthesize palmitoyl-CoA (C16) one acetyl-CoA and 7 malonyl-CoA molecules are required. The elongation substrate, malonyl-CoA is synthesized from the carboxylation of acetyl-CoA (EC 6.4.1.2) by the biotin-containing enzyme, acetyl-CoA carboxylase (Acc1p) [PMID 1350093]). Acetyl-CoA carboxylase is activated by the biotin:apoprotein ligase (Bpl1p) [PMID 7649444]). 

There are two types of FAS systems based on the organization of the catalytic sites. Fungi, animals, and some bacteria have type I FASs, which are large multi-functional proteins that contain all of the requisite catalytic active sites for fatty acid biosynthesis within domains on a single polypeptide (alpha) or on two polypeptides (alpha and beta). Fungal FASs are alpha6beta6 heterododecamers, animal FASs are alpha2 homodimers, and some type I bacterial FASs are alpha6 [PMID 17448991]. Bacteria, plants and mitochondria, on the other hand, have type II FAS systems, which are comprised of independent proteins, whereby each protein catalyzes a single step in the cyclic series of reactions [PMID 15952903].

The yeast FAS complex catalyzes a total of 8 reactions. The alpha subunit(Fas2p) catalyzes 3 reactions, ketoacyl synthase (EC: 2.3.1.41),ketoacyl reductase (EC: 1.1.1.100) and self pantetheinylation and the yeast beta subunit (Fas1p) catalyzes 5 reactions, acetyltransferase (EC 2.3.1.38), malonyl transferase (EC: 2.3.1.39),3-hydroxyacyl dehydratase (EC: 4.2.1.58, 4.2.1.59, and 4.2.1.61),enoyl-acyl reductase (EC: 1.3.1.10), and palmitoyl transferase (EC:2.3.1.-) [PMID 365179, 1100391, 10785388, 3528750, 374077].

FASs are regulated at the transcriptional and translational level as well as posttranslationally. In yeast, FAS is a housekeeping enzyme that is expressed constitutively at a low level, but its expression is also activated by the general yeast transcription factors Rap1, Abf1 and Reb1 [PMID 7925441] and theinositol/choline-responsive transcription factor heterodimer, Ino2p-Ino4p [PMID 1461729, 7862526]. The coordinate expression of the two subunits also appears to be regulated by Fas1p controlling the expression of FAS2 [PMID 11713312]. The FAS subunits are further regulated by proteolytic degradation of excess subunits. While the intact FAS multimeric complex (alpha6beta6 ) is stable, its individual subunits are rapidly degraded [PMID 1735446, 8262967].

Reaction steps:
1. a palmitoyl-[acp domain within a fatty acid synthase] + malonyl-CoA + H+ => a 3-oxooctadecanoyl-[acp domain within a fatty acid synthase] + CO2 + coenzyme A (EC 2.3.1.86; RXN3O-1803)
   no enzyme is linked to this step in the database
2. a 3-oxooctadecanoyl-[acp] + NADPH + H+ => a (3R)-3-hydroxyoctadecanoyl-[acp] + NADP+ (EC 2.3.1.86, 1.1.1.100; RXN-9633)
   no enzyme is linked to this step in the database
3. a (3R)-3-hydroxyoctadecanoyl-[acp] => a (2E)-octadec-2-enoyl-[acp] + H2O (EC 4.2.1.59; RXN-9634)
   no enzyme is linked to this step in the database
4. a (2E)-octadec-2-enoyl-[acp domain within a fatty acid synthase] + NADPH + H+ => a stearoyl-[acp domain within a fatty acid synthase] + NADP+ (EC 2.3.1.86; RXN3O-5293)
   no enzyme is linked to this step in the database
5. a stearoyl-[acp domain within a fatty acid synthase] + coenzyme A => stearoyl-CoA + an [acyl carrier protein] domain within a fatty acid synthase (EC 2.3.1.86; RXN3O-5304)
   no enzyme is linked to this step in the database
6. stearoyl-CoA + H2O => H+ + stearate + coenzyme A (EC 3.1.2.2; RXN-9624)
   no enzyme is linked to this step in the database

Genes (5): CEM1, FAS2, OAR1, TES1, FAS1
